scirpusin B
Bos taurus, Comparative Toxicogenomics Database, MeSH C546905

Scirpusin B results in decreased activity of protein:
- ARG1 (PMID 28837342)
